TCERG1 (transcription elongation regulator 1)
Homo sapiens, PhosphoSitePlus regulatory sites

Protein type: RNA-binding; Spliceosome; Transcription factor
UniProt: O14776

Modified sites with a known effect (2):
- K503 sumoylation: EEPIKEIkEEPKEEE | process: transcription, inhibited | note: sumoylation negatively regulates TCERG transcriptional activity | PMID 20215116
- K608 sumoylation: QFSMSAIkEEQELME | process: transcription, inhibited | note: sumoylation negatively regulates TCERG transcriptional activity | PMID 20215116
